Class: protein

Ligands:
- KH7 (inhibitor, inhibition; pIC50 5.3; plasmodium falciparum; PMID 22761895)

Target: Plasmodium falciparum adenylyl cyclase beta
Family: Cyclic nucleotide turnover/signalling (Plasmodium spp.)